SRP9: innate immunity interactions
Curated in InnateDB. Organism: Homo sapiens.

- BMI1 physically associates with SRP9 (physical association). coimmunoprecipitation, epithelial cell, prostate gland, PMID 24457600